Ncoa5 (MGI:MGI:2385165)
GO-CAM causal activity model. Organism: Mus musculus.

Annotated activities:
- Ncoa5 has chromatin binding; input Il6 [PMID 24332041]
- Ncoa5 acts causally upstream of or within negative regulation of insulin receptor signaling pathway [PMID 24332041]
- Ncoa5 acts causally upstream of or within glucose homeostasis [PMID 24332041]